# cholesterol 25-hydroxylase
KEGG ortholog K10223
Symbol: CH25H
EC: 1.14.99.38

## Reactions catalysed
* Cholesterol + Reduced acceptor + Oxygen <=> 25-Hydroxycholesterol + Acceptor + H2O (R07218)

## Pathways
* Primary bile acid biosynthesis (map00120)
* Efferocytosis (map04148)

## Functional classification
* Enzymes > 1. Oxidoreductases > 1.14  Acting on paired donors, with incorporation or reduction of molecular oxygen > 1.14.99  Miscellaneous > 1.14.99.38  cholesterol 25-monooxygenase

## Genes in model organisms
* Homo sapiens (human): CH25H
* Mus musculus (house mouse): Ch25h
* Caenorhabditis elegans (nematode): F35C8.5
* Rattus norvegicus (rat): Ch25h
* Danio rerio (zebrafish): ch25hl3, ch25hl2, ch25hl1.1, ch25h, ch25hl1.2

## Cross-references
* GO: 0001567

## References
* Lund EG et al. cDNA cloning of mouse and human cholesterol 25-hydroxylases, polytopic membrane proteins that synthesize a potent oxysterol regulator of lipid metabolism. J Biol Chem 273:34316-27 (1998) PMID:9852097
